Mycoplasma genitalium G37: enzymatic reactions outside pathways, EC 3.2

Source: MgenCyc

Reactions:
- N4-(2-Deoxy-alpha,beta-D-erythro-pentofuranosyl)-4,6-diamino-5-formamidopyrimidine monophosphate [c] + water [c] => 2-Deoxy-D-ribose 5-phosphate [c] + 4,6-diamino-5-N-formamidopyrimidine [c] (EC 3.2.2; MutM_FAPyAD)
   enzyme: base excision (4,6-diamino-5-N-formamidopyrimidine), encoded by formamidopyrimidine-DNA glycosylase (MG_498); located in c
- N6-(2-Deoxy-?,?-d-erythro-pentofuranosyl)-2,6-diamino-4-hydroxy-5-formamidopyrimidine monophosphate [c] + water [c] => 2-Deoxy-D-ribose 5-phosphate [c] + 2,6-diamino-4-hydroxy-5-formamidopyrimidine [c] (EC 3.2.2; MutM_FAPyGN)
   enzyme: base excision (2,6-diamino-4-hydroxy-5-formamidopyrimidine), encoded by formamidopyrimidine-DNA glycosylase (MG_498); located in c
- water [c] + 8-hydroxy-2'-deoxyadenosine monophosphate [c] => 2-Deoxy-D-ribose 5-phosphate [c] + 8-hydroxyadenine [c] (EC 3.2.2; MutM_oxo8AD)
   enzyme: base excision (8-hydroxyadenine), encoded by formamidopyrimidine-DNA glycosylase (MG_498); located in c
- water [c] + 8-Oxo-2'-deoxyguanosine monophosphate; 8-hydroxy-2'-deoxyguanosine monophosphate [c] => 2-Deoxy-D-ribose 5-phosphate [c] + 8-Oxo-guanine; 8-hydroxyguanine [c] (EC 3.2.2; MutM_oxo8GN)
   enzyme: base excision (8-Oxo-guanine; 8-hydroxyguanine), encoded by formamidopyrimidine-DNA glycosylase (MG_498); located in c
- water [c] + 5-hydroxy-2'-deoxyuridine monophosphate [c] => 2-Deoxy-D-ribose 5-phosphate [c] + 5-hydroxyuracil [c] (EC 3.2.2; Ung_ho5URA)
   enzyme: base excision (5-hydroxyuracil), encoded by uracil-DNA glycosylase, putative (MG_097); located in c
- dUMP [c] + water [c] => 2-Deoxy-D-ribose 5-phosphate [c] + uracil [c] (EC 3.2.2; Ung_URA)
   enzyme: base excision (uracil), encoded by uracil-DNA glycosylase, putative (MG_097); located in c
